SESN1: pathway-derived functional interactions
Reactome functional interaction network. Organism: Homo sapiens.

SESN1 acts on [activation] ATP6V0B, ATP6V0C, ATP6V0D1, ATP6V0D2, ATP6V0E1, ATP6V0E2, ATP6V1A, ATP6V1B1, ATP6V1B2, ATP6V1C1, ATP6V1C2, ATP6V1D, ATP6V1E1, ATP6V1E2, ATP6V1F, ATP6V1G1, ATP6V1G2, ATP6V1G3, ATP6V1H, LAMTOR1, LAMTOR2, LAMTOR3, LAMTOR4, LAMTOR5, MLST8, MTOR, RHEB, RPTOR, RRAGA, RRAGB, RRAGC, RRAGD, TCIRG1.
SESN1 acts on [catalysis, shared input] RPS27A, UBA52, UBB, UBC.
SESN1 is acted on by [expression control] TP53.
SESN1 is functionally linked, without direction, to [same complex, shared input] CUL3, KEAP1, MAP1LC3B, PRDX1, PRKAA1, PRKAA2, PRKAB1, PRKAB2, PRKAG1, PRKAG2, PRKAG3, RBX1, SQSTM1.
SESN1 is functionally linked, without direction, to [same reaction] CASTOR1, CASTOR2, SAMTOR.
SESN1 is inhibited by (-) [inhibition, same complex] DEPDC5, ITFG2, KICS2, KPTN, MIOS, NPRL2, NPRL3, SEC13, SEH1L, SZT2, WDR24, WDR59.